Qu2003_CellCycle (BioModels BIOMD0000000110)

Organism: Eukaryota
Publication: PMID 14645053
Annotated as: KEGG sce04111, Reactome REACT_152, GO:0044839, GO:0044843

This model is from the article:
Dynamics of the cell cycle: checkpoints, sizers, and timers.
Qu Z, MacLellan WR, Weiss JN Biophys. J.2003 Dec; 85(6): 3600-11 14645053,
Abstract:
We have developed a generic mathematical model of a cell cycle signaling network in higher eukaryotes that can be used to simulate both the G1/S and G2/M transitions. In our model, the positive feedback facilitated by CDC25 and wee1 causes bistability in cyclin-dependent kinase activity, whereas the negative feedback facilitated by SKP2 or anaphase-promoting-complex turns this bistable behavior into limit cycle behavior. The cell cycle checkpoint is a Hopf bifurcation point. These behaviors are coordinated by growth and division to maintain normal cell cycle and size homeostasis. This model successfully reproduces sizer, timer, and the restriction point features of the eukaryotic cell cycle, in addition to other experimental findings.
Figure6B has been reproduced by both SBMLodeSolver online and MathSBML. We do not include the synthesis of cyclins is proportional to cell size (Equation 2 in Page3604 of the paper) in this model. The author of the paper keep all the variables and parameters dimensionless. But in the model, we choose to use default units of SBML.

Compartments: cell (size 1) GO:0005623

Species
-  Inactive Cyclin:CDK complex: symbol x1; initial 0.1; InterPro IPR006670; GO:0000307
- Active Cyclin:CDK complex: symbol x; initial 0.1; InterPro IPR006670; GO:0000307
- Total CDK: symbol c0; initial 200; GO:0000307
- Free CDK: symbol c; initial 0; GO:0000307
- Unphosphorylated CDC25: symbol z0; initial 0; UniProt P04821 CDC25
- One-site phosphorylated CDC25: symbol z1; initial 0; UniProt P04821 CDC25
- Two-site phosphorylated CDC25: symbol z2; initial 0; UniProt P04821 CDC25
- Unphosphorylated wee1: symbol w0; initial 0; UniProt P30291 WEE1
- phosphorylated wee1: symbol w1; initial 0; UniProt P30291 WEE1
- Active SKP2 or APC: symbol u; initial 0; InterPro IPR001810; GO:0005680
- Free CKI: symbol i; initial 0; InterPro IPR003175
- Cyclin:CDK:CKI complex with CKI unphosphorylated: symbol ix; initial 0; InterPro IPR003175; InterPro IPR006670; GO:0000307
- Cyclin:CDK:CKI complex with CKI phosphorylated: symbol ixp; initial 0; InterPro IPR003175; InterPro IPR006670; GO:0000307
- Free cyclin: symbol y; initial 0; InterPro IPR006670
- totalCyclin: initial 0; InterPro IPR006670

Reactions
1. Free cyclin synthesis: (nothing) => Free cyclin
   rate = k1 * cell
   GO:0044249
2. Cyclin binding with CDK: Free cyclin <=>  Inactive Cyclin:CDK complex
   modifier: Free CDK (raises the rate)
   rate = cell * (k3 * c * y - x1 * k4)
   GO:0005515, GO:0030332
3. Cyclin degradation: Free cyclin => (nothing)
   modifier: Active SKP2 or APC (raises the rate)
   rate = cell * (k2 + k2u * u) * y
   GO:0008054
4. z0 phosphorylation: Unphosphorylated CDC25 <=> One-site phosphorylated CDC25
   modifier: Active Cyclin:CDK complex (raises the rate)
   rate = cell * ((bz + cz * x) * z0 - z1 * az)
   GO:0006468
5. x phosphorylation: Active Cyclin:CDK complex <=>  Inactive Cyclin:CDK complex
   modifiers: Two-site phosphorylated CDC25 (lowers the rate), Unphosphorylated wee1 (raises the rate)
   rate = cell * ((k6 + w0) * x - (k5 + z2) * x1)
   GO:0045736
6. z1 phosphorylation: One-site phosphorylated CDC25 <=> Two-site phosphorylated CDC25
   modifier: Active Cyclin:CDK complex (raises the rate)
   rate = cell * ((bz + cz * x) * z1 - az * z2)
   GO:0006468
7. unphosphorylated wee1 synthesis: (nothing) => Unphosphorylated wee1
   rate = k10 * cell
   GO:0044249
8. wee1 phosphorylation: Unphosphorylated wee1 <=> phosphorylated wee1
   modifier: Active Cyclin:CDK complex (raises the rate)
   rate = cell * ((bw + cw * x) * w0 - aw * w1)
   GO:0006468
9. SKP2 synthesis: (nothing) => Active SKP2 or APC
   modifier: Active Cyclin:CDK complex (raises the rate)
   rate = cell * x^2 / (a^2 + x^2) / Tau
   GO:0044249, GO:0051488
10. CKI synthesis: (nothing) => Free CKI
   rate = k12 * cell
   GO:0044249
11. CKI binding to Active Cyclin:CDK complex: Free CKI + Active Cyclin:CDK complex <=> Cyclin:CDK:CKI complex with CKI unphosphorylated
   rate = (k14 * x * i - k15 * ix) * cell
   GO:0004861, GO:0032403
12. ix phosphorylation: Cyclin:CDK:CKI complex with CKI unphosphorylated <=> Cyclin:CDK:CKI complex with CKI phosphorylated
   modifier: Active Cyclin:CDK complex (raises the rate)
   rate = cell * ((bi + ci * x) * ix - ai * ixp)
   GO:0004693, GO:0006468
13. SKP2 degradation: Active SKP2 or APC => (nothing)
   rate = cell * u / Tau
   GO:0030163
14. CKI degradation: Free CKI => (nothing)
   rate = cell * k13 * i
   GO:0030163
15. Cyclin:CDK:CKIp degradation: Cyclin:CDK:CKI complex with CKI phosphorylated => Active Cyclin:CDK complex
   rate = cell * k16 * k16u * ixp
   GO:0043624
16. unphosphorylated wee1 degradation: Unphosphorylated wee1 => (nothing)
   rate = cell * w0 * k11
   GO:0030163
17. phosphorylated wee1 degradation: phosphorylated wee1 => (nothing)
   rate = cell * k11 * w1
   GO:0030163
18. Unphosphorylated CDC25 degradation: Unphosphorylated CDC25 => (nothing)
   rate = cell * k9 * z0
   GO:0030163
19. One site phosphorylated CDC25 degradaton: One-site phosphorylated CDC25 => (nothing)
   rate = cell * k9 * z1
   GO:0030163
20. Two site phosphorylated CDC25 degradation: Two-site phosphorylated CDC25 => (nothing)
   rate = cell * k9 * z2
   GO:0030163
21. Unphosphorylation CDC25 synthesis: (nothing) => Unphosphorylated CDC25
   rate = cell * k8
   GO:0044249
22. Active cyclin:CDK complex degradation: Active Cyclin:CDK complex => (nothing)
   modifier: Active SKP2 or APC
   rate = cell * (k7 + k7u * u) * x
   GO:0030163

Rules and equations
- c = (c0 - (x + x1 + ix + ixp)) / (c0 * cell)
- totalCyclin = x + x1 + y

Parameters
k1 = 300; k2 = 5; k3 = 30; k4 = 30; k5 = 0.1; k6 = 1; k7 = 10; k8 = 100; k9 = 1; k10 = 10; k11 = 1; k12 = 0
k13 = 1; k14 = 1; k15 = 1; k16 = 2; k2u = 50; k7u = 0; k16u = 25; a = 4; az = 10; aw = 10; ai = 10; bz = 0.1
bw = 0.1; bi = 0.1; cz = 1; cw = 1; ci = 1; Tau = 25